Hypertriglyceridemia in female rats during pregnancy induces obesity in male offspring via altering hypothalamic leptin signaling
Hypertriglyceridemia in female rats during pregnancy induces obesity in male offspring via altering hypothalamic leptin signaling. Tanzil Ur Rahman, et al. Oncotarget. 2017 Aug 8;8(32):53450-53464. PMC5581122, F7

The hypothalamus receives and incorporates neural, metabolic, and hormonal signals to regulate energy homeostasis. Adipocyte-derived hormone leptin and the melanocortin pathway have a critical role in the control of food intake (A). AgRP, agouti-related protein; MC4R, melanocortin 4 receptor; POMC, pro-opiomelanocortin; PVN, paraventricular nucleus.

Automatic matches of the figure's words to Homo sapiens gene names (unchecked): MC4R, AGRP, POMC, NTS, ARC
